D-Altronate (cpd00608) in ModelSEED biochemistry

formula C6H11O7, charge -1, mass 195.0; SMILES O=C([O-])[C@@H](O)[C@H](O)[C@H](O)[C@H](O)CO; InChIKey RGHNJXZEOKUKBD-AIHAYLRMSA-M

Synonyms: D-altronatete; altronate

KEGG C00817; MetaCyc D-ALTRONATE; ChEBI 17360; BiGG altrn

Consumed in:
- D-Altronate => H2O + 2-keto-3-deoxygluconate (rxn01122, EC 4.2.1.7)
- NAD + D-Altronate <=> NADH + H+ + D-Tagaturonate (rxn01857, EC 1.1.1.58)